Pathway figure: Hedgehog pathway overview
Paper: Drugging Hedgehog: signaling the pathway to translation. Tom J Carney, et al. BMC Biol. 2013;11:37-37. PMC3626896, F1

Caption: Hedgehog pathway overview. In vertebrates, the response of cells to Hh ligands is coordinated at the primary cilium (PC), a finger-like projection on the cell surface. (a) In the absence of ligand, the Hh receptor Patched localizes to the PC, keeping membrane targeted Smoothened out and in an inactive state. In the absence of Smoothened activity, Protein Kinase A (PKA) localized at the base of the PC promotes the cleavage of the Gli transcription factor into a repressor form that enters the nucleus and represses target gene expression. (b) On binding to Hh, Patched is internalized and targeted to the lysosome. Released from its Patched-mediated inhibition, Smoothened moves into the primary cilium where its activity attenuates the PKA-dependent cleavage of the Gli transcription factors, allowing their full-length forms to enter the cilium. Here they are activated by Smoothened before moving to the nucleus to activate target gene transcription.
